Organism: Homo sapiens

Regulation collected from pathway and interaction resources:
- SRC (Proto-oncogene tyrosine-protein kinase Src) acts on [this gene product] [HPRD, PhosphoPoint; PMID 15184363]
- AR (Androgen receptor) regulates transcription of [this gene product] [HTRIdb; PMID 20610535]
- FOXP3 (Forkhead box protein P3) regulates transcription of [this gene product] [HTRIdb; PMID 20554955]
- TP53 (Cellular tumor antigen p53) induces transcription of [this gene product] [PAZAR, ReMap, SIGNOR, DoRothEA confidence B; PMID 18840648]
- Binding partners, no direction known: HDAC3 [HINT, HPRD; PMID 15184363, 23752268]

Intercellular roles and location: intracellular

Target: ANKRD11
Identifier: Q6UB99
Protein name: Ankyrin repeat domain-containing protein 11